Mechanism and signaling pathways involved in mitochondrial adaptation in heart following exercise
Physical Exercise and Selective Autophagy: Benefit and Risk on Cardiovascular Health. Ne N. Wu, et al. Cells. 2019 Nov;8(11):1436. PMC6912418, F2

Mechanism and signaling pathways involved in mitochondrial adaptation in heart following exercise. Acute exercise augments mitophagy depending on the phosphorylation of AMPK (protein kinase AMP-activated catalytic subunit alpha 1) and ULK1 (unc-51 like autophagy activating kinase 1). AMPK could be activated by exercise-related increase of AMP/ATP ratio, sympathetic activation and other signaling. Mitophagy removes dysfunctional mitochondria and reduces reactive oxygen species (ROS). AMPK also promotes mitochondrial biogenesis through regulating PGC-1a. Regular exercise mainly activates the IGF1-PI3K-Akt pathway, which targets several transcription factors in nucleus and contributes to cell growth, cellular survival, metabolic homeostasis, and mitochondrial maintenance. Abbreviations: AMPK, AMP-activated kinase; Sirt1, Sirtuin 1; PGC-1a, peroxisome proliferator activated receptor gamma co-activator 1a; IGF-1, insulin-like growth factor-1; PI3K, phosphoinositide-3 kinase; Akt, serine/threonine-protein kinase; C/EBPβ, CCAAT/enhancer binding protein b; Cited4, cbp/p300- interacting transactivator with Glu/Asp-rich carboxy-terminal domain 4; SRF, serum response factor.

Automatic matches of the figure's words to Homo sapiens gene names (unchecked): IGF1, CITED4, SRF
